MNXR164383: reaction in the MetaNetX namespace

Reaction: 4-O-beta-D-glucosyl-indol-3-yl formamide (MNXM1100385) + UDP (MNXM1102128) + H(+) (MNXM1) = N-(4-hydroxy-1H-indol-3-yl)formamide (MNXM1100863) + UDP-alpha-D-glucose (MNXM1364019)
Mass and charge balanced.
Compounds:
- 4-O-beta-D-glucosyl-indol-3-yl formamide (MNXM1100385; metacycM:CPD-21174), C15H18N2O7, charge 0, SMILES O=CNC1=CNC2=CC=CC(O[C@@H]3O[C@H](CO)[C@@H](O)[C@H](O)[C@H]3O)=C21
- UDP (MNXM1102128; chebi:58223), C9H11N2O12P2, charge -3, SMILES O=C1C=CN([C@@H]2O[C@H](COP(=O)([O-])OP(=O)([O-])[O-])[C@@H](O)[C@H]2O)C(=O)N1
- H(+) (MNXM1; mnx:PROTON), H, charge 1, SMILES [H+]
- N-(4-hydroxy-1H-indol-3-yl)formamide (MNXM1100863; metacycM:CPD-21175), C9H8N2O2, charge 0, SMILES O=CNC1=CNC2=CC=CC(O)=C21
- UDP-alpha-D-glucose (MNXM1364019; chebi:58885), C15H22N2O17P2, charge -2, SMILES O=C1C=CN([C@@H]2O[C@H](COP(=O)([O-])OP(=O)([O-])O[C@H]3O[C@H](CO)[C@@H](O)[C@H](O)[C@H]3O)[C@@H](O)[C@H]2O)C(=O)N1
EC numbers: 2.4.1

The same reaction in each source database:
- MetaCyc RXN-19580: UDP-alpha-D-glucose + N-(4-hydroxy-1H-indol-3-yl)formamide => 4-O-beta-D-glucosyl-indol-3-yl formamide + UDP + H+
- ModelSEED rxn47917: UDP-glucose + N-(4-hydroxy-1H-indol-3-yl)formamide = UDP + 4-O-beta-D-glucosyl-indol-3-yl formamide
